Pathway figure: Diagram showing differentially expressed genes in BXW-resistant and BXW-susceptible genotypes of banana after inoculation with Xanthomonas campestris pv
Paper: Molecular Basis of Disease Resistance in Banana Progenitor Musa balbisiana against Xanthomonas campestris pv. musacearum. Leena Tripathi, et al. Sci Rep. 2019;9:7007. PMC6504851, F2
Possible Homo sapiens genes, matched automatically to the figure's text: ERF, MYB, PTEN, MSC, FER

Caption: Diagram showing differentially expressed genes in BXW-resistant and BXW-susceptible genotypes of banana after inoculation with Xanthomonas campestris pv. musacearum mapped onto known biotic stress pathway bins using Mapman. (A) BXW–resistant genotype Musa balbisiana at 12 hpi, (B) BXW-susceptible genotype Pisang Awak at 12 hpi, (C) BXW–resistant genotype Musa balbisiana at 48 hpi, (D) BXW-susceptible genotype Pisang Awak at 48 hpi. Figures were generated from Mapman. The scale is from down-regulated (blue) to up-regulated (red).
